Hydralazine
Bos taurus, Comparative Toxicogenomics Database, MeSH D006830

Interactions in context:
- Hydralazine inhibits the reaction [Acrolein affects the metabolism of ALB protein] (PMID 10905545, 14978244)
- Hydralazine inhibits the reaction [chloroacetaldehyde results in increased metabolism of ALB protein] (PMID 23220588)
- Hydralazine inhibits the reaction [Acrolein promotes the reaction [RNASE1 protein binds to RNASE1 protein]] (PMID 16368895)
